Transcriptome profiling of insulin sensitive tissues from GH deficient mice following GH treatment
Transcriptome profiling of insulin sensitive tissues from GH deficient mice following GH treatment. Jonathan A. Young, et al. Pituitary. ;24(3):384-399. PMC8122029, F7

Pathway drawing of the only pathway significantly regulated in all three tissues (JAK-STAT signaling pathway). Log fold change of each gene indicated by the coloration of the box, adipose on the left of each box, liver in the middle, muscle on the right.

Possible Homo sapiens genes, matched automatically to the figure's text: STAM, IRF9, CYC1
Possible Mus musculus genes, matched automatically to the figure's text: Stam, tor, Irf9, Cycl, Cyc1
